Dibutyl Phthalate
Danio rerio, Comparative Toxicogenomics Database, MeSH D003993

Dibutyl Phthalate results in increased expression of mRNA:
- fen1, lig1, lig3, ogg1, pcna, pold1, unga (PMID 33120273)

Dibutyl Phthalate results in increased activity of protein:
- acox1 (PMID 16002344)

Dibutyl Phthalate affects the localization of protein:
- ctnnb1 (PMID 22975441)

Dibutyl Phthalate results in increased expression of protein:
- ctnnb1 (PMID 22975441)

Dibutyl Phthalate results in increased expression of:
- cyp1a (PMID 16986795)

Dibutyl Phthalate affects the expression of mRNA:
- hspb11 (PMID 27029555)

Interactions in context:
- Dibutyl Phthalate inhibits the reaction [[6-fluorotestosterone co-treated with Norgestrel] binds to and results in increased activity of AR protein] (PMID 33049310)
- Dibutyl Phthalate binds to and results in increased activity of ESR1 protein (PMID 33049310)
- Dibutyl Phthalate binds to and results in increased activity of ESR2B protein (PMID 33049310)
- Dibutyl Phthalate binds to and results in increased activity of PPARG protein (PMID 33049310)

Effects on cell and tissue processes:
- Dibutyl Phthalate results in decreased hatching, in Zygote, Embryo, Nonmammalian (PMID 33120273)
- Dibutyl Phthalate results in decreased muscle structure development, in Embryonic Structures (PMID 27029555)
- Dibutyl Phthalate results in increased negative regulation of heart rate, in Zygote, Embryo, Nonmammalian (PMID 33120273)
- Dibutyl Phthalate results in increased negative regulation of superoxide dismutase activity, in Zygote, Embryo, Nonmammalian (PMID 33120273)
- Dibutyl Phthalate results in increased positive regulation of base-excision repair, in Zygote, Embryo, Nonmammalian (PMID 33120273)
- Dibutyl Phthalate results in increased positive regulation of reactive oxygen species biosynthetic process, in Zygote, Embryo, Nonmammalian (PMID 33120273)
- Dibutyl Phthalate results in increased positive regulation of response to oxidative stress, in Zygote, Embryo, Nonmammalian (PMID 33120273)
